Compound: Thiarubrine A
KEGG compound C08461
Also called: Thiarubrin A; 3-(5-Hexene-1,3-diynyl)-6-(1-propynyl)-1,2-dithiin

Properties:
  Formula: C13H8S2
  Exact mass: 228.0067
  Mol weight: 228.34

Classification:
  Phytochemical compounds > Fatty acids related compounds > Fatty acids > Polyynes

Cross-references:
  CAS: 63543-09-9
  PubChem: 10654
  KNApSAcK: C00001295
  NIKKAJI: J489.431F
